A KEGG ortholog group

Functional classification
- KEGG Orthology (KO) > Brite Hierarchies > Protein families: signaling and cellular processes > Cytokines and neuropeptides
- Cytokines and neuropeptides > Neuropeptides > Unclassified

The ortholog described above: short neuropeptide F
KEGG ortholog K28247
Symbol: sNPF

Genes in model organisms
- Drosophila melanogaster (fruit fly): sNPF

Cross-references
- GO: 0005184 0071855

References
- Lee KS et al. Drosophila short neuropeptide F regulates food intake and body size. J Biol Chem 279:50781-9 (2004) doi:10.1074/jbc.M407842200
- Baggerman G et al. Peptidomics of the larval Drosophila melanogaster central nervous system. J Biol Chem 277:40368-74 (2002) doi:10.1074/jbc.M206257200
